Regulated entity: H2BC4
Type: protein
Organism: Homo sapiens
Identifier: P62807
Protein name: Histone H2B type 1-C/E/F/G/I

Curated causal relations that act on it:
SLBP (Histone RNA hairpin-binding protein) increases the expression of H2BC4 by translation regulation.
  Evidence (PMID 19155325; Homo sapiens, U2-OS cell): Synthesis of mature histone mRNA requires only a single processing reaction: an endonucleolytic cleavage between a conserved stem-loop and a purine-rich downstream element to form the 3' end. The stem-loop binding protein (SLBP) is required for processing, and following processing, histone mRNA is transported to the cytoplasm, where SLBP participates in translation of the histone mRNA We used radiolabeled probes generated by PCR targeting the open reading frame (ORF) to detect histones H2A, H2B, H3, H4, and H1 and used 7SK snRNA as a loading control (Fig. 2A). The abundance of histone H2A, H2B, H3, and H4 mRNAs is reduced to 37% to 70% of control levels in the SLBP knockdown cells when compared to the C2 control.

MSL acetyltransferase (complex: MSL1, MSL3, KAT8, MSL2) down-regulates the activity of H2BC4 by monoubiquitination at Lys35 (KKRKRSRkESYSVYV).
  Evidence (PMID 21726816; Homo sapiens): MSL1/2 ubiquitylates histone H2B on K 34. Importantly, only mono-ubiquitylation of H2B by MSL1/2 was detected in cells (data not shown), suggesting that MSL1/2, like RNF20/RNF40, was mainly a mono-ubiquitylase under physiological conditions.the MOF-MSL complex functions to promote both H4 K16ac and H2B K34ub. H2B K34ub, in turn, promotes H2B K120ub, H3 K4me3 and K79me2 to facilitate transcription elongation.